MNXR112029: R08484

Reaction: harmaline = tryptamine
Not balanced or not checked.
Compounds:
- harmaline (MNXM4609; chebi:28172), C13H14N2O, charge 0, SMILES COC1=CC2=C(C=C1)C1=C(N2)C(C)=NCC1
- tryptamine (MNXM806; chebi:57887), C10H13N2, charge 1, SMILES [NH3+]CCC1=CNC2=CC=CC=C12

The same reaction in each source database:
- KEGG R08484: Tryptamine <=> Harmaline
- ModelSEED rxn12128 (R08484): Tryptamine = Harmaline
